Kinetic measurements of one enzymatic reaction
Human herpesvirus 6: Serine endopeptidases (EC 3.4.21).
  forward direction; recombinant; pH 8.5, 21 °C; Km(Succinyl-STYIKASEPPVRR-NH2) 0.0007 M, kcat/Km(Succinyl-STYIKASEPPVRR-NH2) 433.3 M^-1 s^-1, kcat 0.2833 s^-1

Reaction: H2O + Succinyl-STYIKASEPPVRR-NH2 <-> SEPPVRR-NH2 + Succinyl-STYIKA (SABIO-RK)